Characterizing strain variation in engineered E. coli using a multi-omics based workflow
Characterizing strain variation in engineered E. coli using a multi-omics based workflow. Elizabeth Brunk, et al. Cell Syst. ;2(5):335-346. PMC4882250, F5

Reactions colored by the shift (absolute value) in flux in a top-producing strain, I3, compared to wild-type in different pathways in central carbon metabolism: (a) the pentose-phosphate pathway; (b) glycolysis/gluconeogenesis; (c) TCA cycle. Shown in (d) are significant reaction flux shifts (p < 0.05) corresponding to various reactions in these pathways in phase I (0–6 hrs) and those for phase II (6–20 hrs) are displayed in (e). Here, shifts in metabolic flux represent overall changes (both positive and negative perturbations) from wild-type behavior.

Text mining of the figure suggests these Homo sapiens genes: GLYAT, RPE, CS, PEPC, LDHD
